Data on one enzyme class from the literature (BRENDA)
Reaction: (+)-copalyl diphosphate = neoabietadiene + diphosphate

Peters, R.J.; Flory, J.E.; Jetter, R.; Ravn, M.M.; Lee, H.J.; Coates, R.M.; Croteau, R.B. Abietadiene synthase from grand fir (Abies grandis): characterization and mechanism of action of the "pseudomature" recombinant enzyme (2000), Biochemistry, 39, 15592-15602.
Organisms: Abies grandis
Substrates and products: (+)-copalyl diphosphate -> ? (the enzyme converts geranylgeranyl diphosphate and the intermediate (+)-copalyl diphosphate to a nearly equal mixture of abietadiene (31%), levopimaradiene (34%), and neoabietadiene (28%), as well as to three minor products pimara-8(14),15-diene (3%), palustradiene (2%), and sandaracopimaradiene (2%))
KM: 0.00035 mM for (+)-copalyl diphosphate (in 50 mM HEPES, pH 7.2, 100 mM KCl, 7.5 mM MgCl2, 0.02 mM MnCl2, at 30°C)
kcat: 0.75 s-1 for (+)-copalyl diphosphate (in 50 mM HEPES, pH 7.2, 100 mM KCl, 7.5 mM MgCl2, 0.02 mM MnCl2, at 30°C)
kcat/KM: 2000 mM-1 s-1 for (+)-copalyl diphosphate (in 50 mM HEPES, pH 7.2, 100 mM KCl, 7.5 mM MgCl2, 0.02 mM MnCl2, at 30°C)
Cloning: truncated abietadiene synthase is expressed in Escherichia coli BL21(DE3) cells
Purification: type II ceramic hydroxyapatite column chromatography and POROS HQ/M column chromatography

Peters, R.J.; Croteau, R.B. Abietadiene synthase catalysis: mutational analysis of a prenyl diphosphate ionization-initiated cyclization and rearrangement (2002), Proc. Natl. Acad. Sci. USA, 99, 580-584.
Organisms: Abies grandis
Substrates and products: abietadiene synthase catalyzes the cyclization and rearrangement of (E,E,E)-geranylgeranyl diphosphate to a mixture of abietadiene double-bond isomers. The enzyme is bifunctional: Protonation across the terminal 14-15 double bond of (E,E,E)-geranylgeranyl diphosphate followed by bicyclization and deprotonation, produces the stable intermediate (+)-copalyl diphosphate (CPP). Then the enzyme ionizes CPP to promote cyclization to the tricyclic perhydrophenanthrene backbone. However, this cyclization is further coupled to a 1,2-methyl migration, by means of intramolecular proton transfer within a pimarenyl intermediate, to generate the C13 isopropyl group characteristic of the abietane skeleton. Finally, deprotonation of the resulting abietenyl carbocation at one of three alternative positions (C7, C12, or C15) leads to the three principal olefin products abieta-7(8),13(14)-diene (abietadiene), abieta-8(14),12(13)-diene (levopimaradiene), and abieta-8(14)-13(15)-diene (neoabietadiene), respectively, as a function of pH
Metals and ions: Mg2+ (required for activity)
Function: metabolism (abietadiene synthase catalyzes the committed step in resin acid biosynthesis by catalyzing the cyclization and rearrangement of (E,E,E)-geranylgeranyl diphosphate to a mixture of abietadiene double-bond isomers. The enzyme is bifunctional: Protonation across the terminal 14-15 double bond of (E,E,E)-geranylgeranyl diphosphate followed by bicyclization and deprotonation, produces the stable intermediate (+)-copalyl diphosphate (CPP). Then the enzyme ionizes the CPP to promote cyclization to the tricyclic perhydrophenanthrene backbone. However, this cyclization is further coupled to a 1,2-methyl migration, by means of intramolecular proton transfer within a pimarenyl intermediate, to generate the C13 isopropyl group characteristic of the abietane skeleton. Finally, deprotonation of the resulting abietenyl carbocation at one of three alternative positions (C7, C12, or C15) leads to the three principal olefin products abieta-7(8),13(14)-diene (abietadiene), abieta-8(14),12(13)-diene (levopimaradiene), and abieta-8(14)-13(15)-diene (neoabietadiene), respectively)
Variants: D621A (the mutant shows increased Km and reduced kcat values compared to the wild type enzyme); D625A (the mutant shows increased Km and reduced kcat values compared to the wild type enzyme); D766A (the mutant shows increased Km and reduced kcat values compared to the wild type enzyme); D845A (the mutant shows increased Km and reduced kcat values compared to the wild type enzyme); E589A (the mutant shows increased Km and reduced kcat values compared to the wild type enzyme); E699A (the mutant shows increased Km and reduced kcat values compared to the wild type enzyme); E773A (the mutant shows decreased Km and reduced kcat values compared to the wild type enzyme); E778A (the mutant shows decreased Km and reduced kcat values compared to the wild type enzyme); N765A (the mutant shows increased Km and reduced kcat values compared to the wild type enzyme); R584A (the mutant shows increased Km and reduced kcat values compared to the wild type enzyme); R586A (the mutant shows increased Km and reduced kcat values compared to the wild type enzyme); R762A (the mutant shows increased Km and reduced kcat values compared to the wild type enzyme); S721A (the mutant shows increased Km and reduced kcat values compared to the wild type enzyme); T617A (the mutant shows increased Km and reduced kcat values compared to the wild type enzyme); T769A (the mutant shows increased Km and reduced kcat values compared to the wild type enzyme); T848A (the mutant shows increased Km and reduced kcat values compared to the wild type enzyme); Y841F (the mutant shows increased Km and reduced kcat values compared to the wild type enzyme)
pH optimum: 7.2

Ro, D.K.; Bohlmann, J. Diterpene resin acid biosynthesis in loblolly pine (Pinus taeda): Functional characterization of abietadiene/levopimaradiene synthase (PtTPS-LAS) cDNA and subcellular targeting of PtTPS-LAS and abietadienol/abietadienal oxidase (PtAO, CYP720B1) (2006), Phytochemistry, 67, 1572-1578.
Organisms: Pinus taeda
Substrates and products: the enzyme forms levopimaradiene (45.2%), abietadiene (27.6%), palustradiene (4.5%), and neoabietadiene (22.4%) from geranylgeranyl diphosphate, but shows no activity with geranyl diphosphate or farnesyl diphosphate
Localisation: plastid
Subunits: x * 97500, calculated from amino acid sequence
Molecular weight: 97500 Da (x * 97500, calculated from amino acid sequence)
pI: 5.5 (calculated from amino acid sequence)
Cloning: expressed in Escherichia coli Codon plus BL21 RIL cells
Purification: Sephadex G-50 gel filtration

Zhou, K.; Gao, Y.; Hoy, J.A.; Mann, F.M.; Honzatko, R.B.; Peters, R.J. Insights into diterpene cyclization from structure of bifunctional abietadiene synthase from Abies grandis (2012), J. Biol. Chem., 287, 6840-6850.
Organisms: Abies grandis
Substrates and products: (+)-copalyl diphosphate -> neoabietadiene + diphosphate
KM: 0.0007 mM for (+)-copalyl diphosphate (mutant enzyme R356A, pH and temperature not specified in the publication); 0.0014 mM for (+)-copalyl diphosphate (mutant enzyme N451A, pH and temperature not specified in the publication); 0.002 mM for (+)-copalyl diphosphate (wild type enzyme, pH and temperature not specified in the publication)
kcat: 1.1 s-1 for (+)-copalyl diphosphate (mutant enzyme R356A, pH and temperature not specified in the publication); 1.9 s-1 for (+)-copalyl diphosphate (mutant enzyme N451A, pH and temperature not specified in the publication); 2.6 s-1 for (+)-copalyl diphosphate (wild type enzyme, pH and temperature not specified in the publication)
Variants: D621A (the mutation selectively abrogates abietadiene synthase class I activity); N451A (the mutant shows reduced class I abietadiene synthase activity compared to the wild type enzyme); R356A (the mutant shows reduced class I abietadiene synthase activity compared to the wild type enzyme)
Subunits: homotetramer (x-ray crystallography)
Storage: -80°C, 10 mM Bis-Tris, pH 6.8, 10% (v/v) glycerol, 150 mM KCl, 10 mM MgCl2, and 5 mM dithiothreitol, several months, without significant loss of activity
Crystal structure: hanging drop vapor diffusion method, using 24% (w/v) PEG 8000, 0.1 M sodium citrate, pH 5.1, 0.1 M dibasic ammonium phosphate
Cloning: DELTA84 pseudo-mature form of abietadiene synthase is expressed in Escherichia coli C41 and B834(DE3) cells
Purification: type II ceramic hydroxyapatite column chromatography and Mono Q column chromatography

Enzyme: EC 4.2.3.132: neoabietadiene synthase.
Class: Lyases > Carbon-oxygen lyases > Acting on phosphates
Synonyms: abietadiene synthase, abietadiene/levopimaradiene synthase, AGAS, NAS, PtTPS-LAS, TPS-LAS
KEGG pathways: Biosynthesis of secondary metabolites; Diterpenoid biosynthesis
MetaCyc pathways: neoabietic acid biosynthesis
Peters 2000, Protein: grand fir
Peters 2000, Names used: abietadiene synthase (cf. EC 4.2.3.18); NAS
Peters 2002, Names used: abietadiene synthase
Ro 2006, Protein: loblolly pine
Ro 2006, Names used: abietadiene/levopimaradiene synthase; TPS-LAS
Zhou 2012, Protein: AS (Q38710)
Zhou 2012, Names used: abietadiene synthase (cf. EC 4.2.3.18)